Mannose and Fructose metabolism

Organism: Plasmodium falciparum 3D7
Source: Malaria Parasite Metabolic Pathways (MPMP)

Category: Biochemistry > Carbohydrates

Roles in the map and the genes that fill them:
- GDP-L-fucose synthase (EC 1.1.1.271): PF3D7_1014000
- GDP-mannose 4,6-dehydratase (EC 4.2.1.47): PF3D7_0813800
- Hexokinase (EC 2.7.1.1): PF3D7_0624000 (hexokinase)
- mannose-1-phosphate guanylyltransferase (EC 2.7.7.13): PF3D7_1213900 (w2 domain-containing protein, putative); PF3D7_1420900 (mannose-1-phosphate guanyltransferase, putative)
- mannose-6-phosphate isomerase (EC 5.3.1.8): PF3D7_0801800 (mannose-6-phosphate isomerase, putative)
- peptide-O-fucosyltransferase (EC 2.4.1.221): PF3D7_0909200 (GDP-fucose protein O-fucosyltransferase 2, putative)
- phosphomannomutase (EC 5.4.2.8): PF3D7_1017400
